# methylmalonyl-CoA/ethylmalonyl-CoA epimerase
KEGG ortholog K05606
Symbol: MCEE, epi
EC: 5.1.99.1

Reactions catalysed
  (R)-Methylmalonyl-CoA <=> (S)-Methylmalonyl-CoA (R02765)
  (2S)-Ethylmalonyl-CoA <=> (2R)-Ethylmalonyl-CoA (R09979)

Pathways
  Valine, leucine and isoleucine degradation (map00280)
  Glyoxylate and dicarboxylate metabolism (map00630)
  Propanoate metabolism (map00640)
  Carbon fixation pathways in prokaryotes (map00720)
  Metabolic pathways (map01100)
  Microbial metabolism in diverse environments (map01120)
  Carbon metabolism (map01200)

Modules
  Ethylmalonyl pathway (M00373)
  Hydroxypropionate-hydroxybutylate cycle (M00375)
  3-Hydroxypropionate bi-cycle (M00376)
  Propanoyl-CoA metabolism, propanoyl-CoA => succinyl-CoA (M00741)

Diseases
  Methylmalonic aciduria (H00174)

Functional classification
  Enzymes > 5. Isomerases > 5.1  Racemases and epimerases > 5.1.99  Acting on other compounds > 5.1.99.1  methylmalonyl-CoA epimerase

Genes in model organisms
  Homo sapiens (human): MCEE
  Mus musculus (house mouse): Mcee
  Caenorhabditis elegans (nematode): mce-1
  Bacillus subtilis subsp. subtilis 168: yqjC
  Rattus norvegicus (rat): Mcee
  Danio rerio (zebrafish): mcee
  Mycobacterium tuberculosis H37Rv: Rv1322A

Cross-references
  COG: COG0346
  GO: 0004493

References
  Bobik TA and Rasche ME. Identification of the human methylmalonyl-CoA racemase gene based on the analysis of prokaryotic gene arrangements. Implications for decoding the human genome. J Biol Chem 276:37194-8 (2001) doi:10.1074/jbc.M107232200
  Ramos-Vera WH et al. Identification of missing genes and enzymes for autotrophic carbon fixation in crenarchaeota. J Bacteriol 193:1201-11 (2011) doi:10.1128/JB.01156-10
  Erb TJ et al. Ethylmalonyl-CoA mutase from Rhodobacter sphaeroides defines a new subclade of coenzyme B12-dependent acyl-CoA mutases. J Biol Chem 283:32283-93 (2008) doi:10.1074/jbc.M805527200
